Organism: Acinetobacter baumannii (strain AB307-0294)

Sub-pathway: isopentenyl diphosphate from 1-deoxy-D-xylulose 5-phosphate
Step 1 of 6: 1-deoxy-D-xylulose 5-phosphate reductoisomerase, gene dxr (ABBFA_001475), UniProt B7H1U5, EC 1.1.1.267
  1-deoxy-D-xylulose 5-phosphate + NADPH + H(+) => 2-C-methyl-D-erythritol 4-phosphate + NADP(+) [RHEA:13717]
  Cofactors: Mg(2+), Mn(2+)
  Evidence for the pathway: by sequence model
Step 3 of 6: 4-diphosphocytidyl-2-C-methyl-D-erythritol kinase, gene ispE (ABBFA_002778), UniProt B7GYQ7, EC 2.7.1.148
  4-CDP-2-C-methyl-D-erythritol + ATP = 4-CDP-2-C-methyl-D-erythritol 2-phosphate + ADP + H(+) [RHEA:18437]
  Function: Catalyzes the phosphorylation of the position 2 hydroxy group of 4-diphosphocytidyl-2C-methyl-D-erythritol.
  Evidence for the pathway: by sequence model
Step 4 of 6: 2-C-methyl-D-erythritol 2,4-cyclodiphosphate synthase, gene ispF (ABBFA_001464), UniProt B7H1F3, EC 4.6.1.12
  4-CDP-2-C-methyl-D-erythritol 2-phosphate = 2-C-methyl-D-erythritol 2,4-cyclic diphosphate + CMP [RHEA:23864]
  Cofactors: a divalent metal cation
  Evidence for the pathway: by sequence model
Step 5 of 6: 4-hydroxy-3-methylbut-2-en-1-yl diphosphate synthase (flavodoxin), gene ispG (ABBFA_003033), UniProt B7H069, EC 1.17.7.3
  (2E)-4-hydroxy-3-methylbut-2-enyl diphosphate + oxidized [flavodoxin] + H2O + 2 H(+) = 2-C-methyl-D-erythritol 2,4-cyclic diphosphate + reduced [flavodoxin] [RHEA:43604]
  Cofactors: [4Fe-4S] cluster
  Function: Converts 2C-methyl-D-erythritol 2,4-cyclodiphosphate (ME-2,4cPP) into 1-hydroxy-2-methyl-2-(E)-butenyl 4-diphosphate.
  Evidence for the pathway: by sequence model
Step 6 of 6: 4-hydroxy-3-methylbut-2-enyl diphosphate reductase, gene ispH (ABBFA_000341), UniProt B7GVR1, EC 1.17.7.4
  isopentenyl diphosphate + 2 oxidized [2Fe-2S]-[ferredoxin] + H2O = (2E)-4-hydroxy-3-methylbut-2-enyl diphosphate + 2 reduced [2Fe-2S]-[ferredoxin] + 2 H(+) [RHEA:24488]
  dimethylallyl diphosphate + 2 oxidized [2Fe-2S]-[ferredoxin] + H2O = (2E)-4-hydroxy-3-methylbut-2-enyl diphosphate + 2 reduced [2Fe-2S]-[ferredoxin] + 2 H(+) [RHEA:24825]
  Cofactors: [4Fe-4S] cluster
  Evidence for the pathway: by sequence model

Pathway: isopentenyl diphosphate biosynthesis via DXP pathway (isoprenoid biosynthesis) in Acinetobacter baumannii (strain AB307-0294).
